Pathway figure: Proteolytic pathway that controls glucose uptake in fat and muscle
Paper: A proteolytic pathway that controls glucose uptake in fat and muscle. Jonathan P. Belman, et al. Rev Endocr Metab Disord. ;15(1):55-66. PMC3943767, F3
Possible Homo sapiens genes, matched automatically to the figure's text: IRS1, AKT2, TBC1D4, TBC1D1, UBL3
Possible Mus musculus genes, matched automatically to the figure's text: Irs1, Akt2, Tbc1d4, Tbc1d1, Ubl3

Caption: A. Insulin signals through at least two pathways to mobilize GLUT4 to the plasma membrane. One pathway comprises IRS-1, phosphatidylinositol-3-kinase (PI3K), and Akt2, which phosphorylates and inactivates the Rab GTPase Activating Proteins AS160/Tbc1D1 and/or Tbc1D4 to modulate Rab GTPase isoforms and direct vesicle trafficking. A second pathway is less well studied, and is proposed to involve signaling through APS/CAP/c-Cbl to CrkII and the Rho-family GTP Exchange Factor C3G, which activates the TC10α GTPase. TC10α then signals through its effector, PIST, to trigger TUG endoproteolytic cleavage. Because conflicting data have been reported for the TC10α pathway, upstream components are shown in gray. Insulin-stimulated cleavage separates regions of TUG that bind the Golgi matrix, including Golgin-160 and possibly other proteins, from those that bind GSV proteins, including GLUT4 and likely other cargos. Cleavage thus liberates GLUT4 for exocytic translocation to the plasma membrane. B. The domain structure of the TUG protein is depicted, with residues numbered according to the sequence of the mouse protein. Tandem ubiquitin-like domains (UBL1 and UBL2) are present at the N-terminus, and interact with GLUT4 and possibly other proteins present in GLUT4 vesicles. A third ubiquitin-like region, specifically a UBX domain, is also indicated (UBL3/UBX), and C-terminal regions of TUG bind to Golgin-160 and associated proteins at the Golgi matrix. Insulin stimulates cleavage of the bond linking residues Gly164 and Ser165. This cleavage site follows a Gly-Gly sequence, which is typical of ubiquitin-like precursor proteins. Proteolysis produces TUGUL, an 18 kD N-terminal product thought to function as a ubiquitin-like protein modifier, as well as a 42 kD C-terminal product. Cleavage separates regions of TUG that bind GSVs from regions that bind the Golgi matrix, and thus can liberate GSVs that are sequestered intracellularly at the Golgi matrix. Adapted from Bogan, J.S. et al., (2012) J Biol Chem 287, 23932-23947.
